Organism: Homo sapiens
Source: DisGeNet, disease

Members (55):
- ALPK2, ALPK3, AURKA, BMPR1B, BRSK1, CAMK1, CDK6, CDKL5, DYRK1B, EPHA4, EPHA7, EPHA8, EPHB4, FLT4, FYN, GRK7, GUCY2C, GUCY2D, ITK, MAP2K4, MAP3K10, MAP3K13, MAP3K15, MAP3K9, MAP4K1, MAST1, MTOR, NEK10, OXSR1, PAK5, PASK, PDGFRA, PEAK1, PKN1, PRKCI, PRKD1, PRKDC, PTK2, ROCK2, ROR1, RPS6KA2, SCYL1, SIK1, STK11, STK32A, STK32B, STK38, STRADB, TAF1, TRIO
- TTBK1, TTN, ULK2, WHR1, WNK4

Category: Metastatic melanoma